Malonyl-CoA biosynthesis in Ipomoea purpurea (Common morning glory) (Pharbitis purpurea)

Class: Lipid metabolism

Sub-pathway: malonyl-CoA from acetyl-CoA
Step 1 of 1: Acetyl-coenzyme A carboxylase carboxyl transferase subunit beta, chloroplastic, gene accD, UniProt A7Y3E9, EC 2.1.3.15
  N(6)-carboxybiotinyl-L-lysyl-[protein] + acetyl-CoA = N(6)-biotinyl-L-lysyl-[protein] + malonyl-CoA [RHEA:54728]
  Cofactors: Zn(2+)
  Location: Plastid, chloroplast stroma
  Evidence for the pathway: by sequence model
